MNXR114680: aurachin C:NADPH:oxygen oxidoreductase (4-hydroxy-2-methyl-3-oxo-4-farnesyl-3,4-dihydroquinoline-1-oxide-forming)

Reaction: 4-hydroxy-2-methyl-3-oxo-4-[(2E,6E)-farnesyl]-3,4-dihydroquinoline 1-oxide (MNXM162275) + NADP(+) (MNXM5) + H2O (WATER) = H(+) (MNXM1) + aurachin C (MNXM43006) + O2 (MNXM735438) + NADPH (MNXM738702)
Mass and charge balanced.
Compounds:
- 4-hydroxy-2-methyl-3-oxo-4-[(2E,6E)-farnesyl]-3,4-dihydroquinoline 1-oxide (MNXM162275; chebi:90785), C25H33NO3, charge 0, SMILES CC(C)=CCC/C(C)=C/CC/C(C)=C/CC1(O)C(=O)C(C)=[N+]([O-])C2=C1C=CC=C2
- NADP(+) (MNXM5; chebi:58349), C21H25N7O17P3, charge -3, SMILES NC(=O)C1=CC=C[N+]([C@@H]2O[C@H](COP(=O)([O-])OP(=O)([O-])OC[C@H]3O[C@@H](N4C=NC5=C4N=CN=C5N)[C@H](OP(=O)([O-])[O-])[C@@H]3O)[C@@H](O)[C@H]2O)=C1
- H2O (WATER; mnx:WATER), H2O, charge 0, SMILES [H]O[H]
- H(+) (MNXM1; mnx:PROTON), H, charge 1, SMILES [H+]
- aurachin C (MNXM43006; chebi:90888), C25H33NO2, charge 0, SMILES CC(C)=CCC/C(C)=C/CC/C(C)=C/CC1=C(C)N(O)C2=C(C=CC=C2)C1=O
- O2 (MNXM735438; chebi:15379), O2, charge 0, SMILES O=O
- NADPH (MNXM738702; chebi:57783), C21H26N7O17P3, charge -4, SMILES NC(=O)C1=CN([C@@H]2O[C@H](COP(=O)([O-])OP(=O)([O-])OC[C@H]3O[C@@H](N4C=NC5=C4N=CN=C5N)[C@H](OP(=O)([O-])[O-])[C@@H]3O)[C@@H](O)[C@H]2O)C=CC1
EC numbers: 1.14.13.222 (aurachin C monooxygenase/isomerase)

The same reaction in each source database:
- KEGG R11383 (aurachin C:NADPH:oxygen oxidoreductase (4-hydroxy-2-methyl-3-oxo-4-farnesyl-3,4-dihydroquinoline-1-oxide-forming)): Aurachin C + NADPH + H+ + Oxygen <=> 4-Hydroxy-2-methyl-3-oxo-4-[(2E,6E)-farnesyl]-3,4-dihydroquinoline 1-oxide + NADP+ + H2O
- Rhea 49004: aurachin C + NADPH + O2 + H(+) = 4-hydroxy-2-methyl-3-oxo-4-[(2E,6E)-farnesyl]-3,4-dihydroquinoline 1-oxide + NADP(+) + H2O
